ELF2 (E74-like factor 2 (ets domain transcription factor))
Signalling relations curated in SPIKE. Organism: Homo sapiens.

- Interacts with: RUNX1 (Y2H) [PMID 14970218, 17145710]